Relations of Homo sapiens TNF in Comparative Toxicogenomics Database, through Pathway Commons (part 2 of 4)
This database curates links between chemicals and genes. Its gene-to-gene pairs are inferred by rule, often only because both genes are linked to the same chemical, so the cited papers may not show a direct effect.

TNF changes the state of KRT16 [PMID 7532385, 16513158, 19306086, 22345571, 23896426]; KRT17 [PMID 22345571, 23896426]; KRT19 [PMID 16030167, 20160136]; KRT2 [PMID 7532385, 16513158, 19306086, 22345571, 23896426]; KRT28 [PMID 16030167, 27156127]; KRT33B [PMID 16030167, 27156127]; KRT5 [PMID 7532385, 16513158, 19306086, 22345571, 23896426]; KRT6A [PMID 7532385, 16513158, 19306086, 22345571, 23896426]; KRT6B [PMID 22345571, 23896426]; KRT6C [PMID 22345571, 23896426]; KRT78 [PMID 22345571, 23896426]; KRT9 [PMID 7532385, 16513158, 19306086, 22345571, 23896426]; L1CAM-AS1 [PMID 16030167, 27156127]; LATS1 [PMID 7532385, 16513158, 19306086, 35027733]; LATS2 [PMID 7532385, 16513158, 19306086, 35027733]; LBP [PMID 7532385, 16513158, 19306086, 22345571, 23896426]; LCN2 [PMID 16030167, 19698761]; LCOR [PMID 16030167, 23665804, 29389661, 32088792]; LEP [PMID 16048798, 16891052, 19092986]; LHB [PMID 909588, 3299987, 7534305, 9374527, 10802230, 12723939 and 6 more]; LHX4 [PMID 16030167, 31614463]; LLGL2 [PMID 16030167, 17962382]; LMNB2 [PMID 16030167, 27156127]; LRG1 [PMID 22345571, 23896426]; LRRFIP1 [PMID 16030167, 27156127].
TNF changes the state of LYZ [PMID 23355332]; MAFA [PMID 7956951, 20943792]; MAGOH [PMID 16030167, 27156127]; MAP1LC3B [PMID 33609687]; MAP2K1; MAP2K7 [PMID 7534305, 8974401, 9215629, 9374527, 9384583, 9564042 and 7 more]; MAP3K5 [PMID 7534305, 7956951, 8974401, 9374527, 9564042, 9774977 and 7 more]; MAP4K3 [PMID 9405407, 9712898, 16030167, 23019147]; MAPK1 [PMID 29479036, 32035082]; MAPK14; MAPK3 [PMID 29479036, 32035082]; MAPK8; MAPK9; MAPT [PMID 14999072, 16180106]; MARCO [PMID 18704935, 18836211, 23747339, 26609140]; MBD2 [PMID 16030167, 20631324, 30684530]; MDM2 [PMID 7532385, 7534305, 9374527, 10802230, 12723939, 16513158 and 5 more]; MDM4 [PMID 7532385, 16513158, 16965791, 19306086]; MED1 [PMID 15650019, 16030167, 29389661, 32088792]; MED25 [PMID 16030167, 27273787]; MEN1 [PMID 16030167, 29389661]; MGMT [PMID 7532385, 12549918, 12974631, 16030167, 16513158, 19306086 and 1 more]; MGP [PMID 18369157, 18704935, 23747339, 26609140]; MID1 [PMID 7532385, 16513158, 16529770, 19306086]; MIF [PMID 7534305, 9374527, 10802230, 12723939, 19608869, 20978231 and 1 more].
TNF changes the state of MIR34B [PMID 16030167, 22113133]; MLKL [PMID 34523043]; MMP1 [PMID 7956951, 16030167, 17157789, 20943792]; MMP2 [PMID 7534305, 7956951, 9176145, 9374527, 9535218, 10802230 and 41 more]; MMP3 [PMID 7532385, 12972402, 16009159, 16030167, 16513158, 16891052 and 2 more]; MMP7 [PMID 16009159, 16030167, 16891052, 19092986]; MMP9 [PMID 1515551, 1993070, 7532385, 7534305, 7956951, 9374527 and 38 more]; MST1 [PMID 22345571, 23896426]; MT-ATP6 [PMID 16030167, 21034808]; MT1A [PMID 7532385, 8924612, 10548558, 12723939, 16492401, 16513158 and 14 more]; MT2A [PMID 1459136, 7532385, 11087412, 15698955, 16460681, 16513158 and 4 more]; MT3 [PMID 7532385, 11087412, 11994011, 12081484, 12220637, 12405537 and 12 more]; MTA1 [PMID 16030167, 29389661]; MTF1 [PMID 1459136, 7532385, 16460681, 16513158, 19306086, 21883094 and 3 more]; MTOR [PMID 7534305, 7956951, 9374527, 10802230, 12723939, 19608869 and 3 more]; MYC [PMID 16030167, 17157789, 19698761, 22345571, 23071688, 24015267]; MYD88 [PMID 7534305, 9374527, 10802230, 12723939, 16354686, 19608869 and 1 more]; MYH10 [PMID 16030167, 16901965]; MYL9; N4BP3 [PMID 16030167, 27156127]; NAMPT [PMID 7956951, 20943792, 23536823]; NCF1; NCOA1 [PMID 10964929, 15236964, 15650019, 16030167, 16489025, 16819505 and 14 more]; NCOA2 [PMID 10964929, 15084758, 16030167, 17395694, 17872375, 19838210 and 7 more]; NCOA3 [PMID 16030167, 17157789, 17395694, 17872375, 17910454, 18997820 and 10 more].
TNF changes the state of NCOA6 [PMID 16030167, 23665804, 29389661, 32088792]; NCOR1 [PMID 7956951, 16030167, 17157789, 17872375, 19698761, 19858209 and 6 more]; NCOR2 [PMID 16030167, 19698761]; NDUFS3 [PMID 16030167, 27156127]; NEIL1 [PMID 16793930, 20622253]; NEIL2 [PMID 16793930, 20622253]; NELFB [PMID 16030167, 23665804, 29389661, 32088792]; NEMF [PMID 16030167, 27156127]; NFE2L2 [PMID 7534305, 9374527, 10802230, 12723939, 19608869, 20978231 and 2 more]; NFKB1 [PMID 7534305, 9374527, 9378980, 9535218, 9973483, 10022265 and 15 more]; NFKBIA [PMID 7532385, 7534305, 9374527, 10802230, 12723939, 12883408 and 8 more]; NFKBIB [PMID 16030167, 29389661, 32088792]; NKD1 [PMID 16030167, 17962382]; NME1 [PMID 7532385, 14534351, 16513158, 19306086]; NMNAT1 [PMID 16030167, 24771768]; NOS3 [PMID 7534305, 9374527, 10802230, 12723939, 19105596, 19608869 and 1 more]; NOTCH1 [PMID 7534305, 9374527, 10802230, 12723939, 16030167, 19608869 and 3 more]; NR0B1 [PMID 16030167, 29389661, 32088792]; NR0B2 [PMID 16030167, 29389661, 32088792]; NR1H3 [PMID 12970175, 17823444]; NR1H4 [PMID 19445040, 30876886]; NR1I2 [PMID 14613717, 15650019, 16030167, 16054614, 16891052, 19092986 and 3 more]; NR1I3 [PMID 16030167, 16891052, 19092986, 21768169]; NR2F1 [PMID 7956951, 17992261, 20943792]; NR2F2 [PMID 1515551, 1993070, 9576062, 12743569, 15489888, 16492401 and 9 more].
TNF changes the state of NR3C1 [PMID 2298732, 16030167, 16507850, 16891052, 17509631, 18060946 and 3 more]; NR5A1 [PMID 1515551, 1993070, 9576062, 12743569, 15489888, 16492401 and 9 more]; NRBF2 [PMID 16030167, 29389661]; NRIP1 [PMID 16030167, 22071320, 23383871, 23665804, 29389661, 32088792]; NSD1 [PMID 16030167, 29389661, 32088792]; NTPCR [PMID 16030167, 27156127]; OCLN [PMID 11054866, 18704935, 23747339, 26609140]; OGG1 [PMID 15760895, 22345571]; ORM1 [PMID 8946472, 16891052, 16901474, 19092986, 22345571, 23896426]; ORM2 [PMID 7532385, 8946472, 16513158, 16891052, 19092986, 19306086 and 2 more]; P2RX4 [PMID 16030167, 27156127]; P4HB [PMID 7532385, 14534351, 16513158, 19306086]; PABPN1 [PMID 16030167, 27156127]; PAIP2 [PMID 7956951, 12820898, 20943792]; PAK6 [PMID 16030167, 29389661, 32088792]; PAPSS1 [PMID 16030167, 27156127]; PARP1 [PMID 1515551, 1993070, 7532385, 7534305, 7956951, 9176145 and 116 more]; PCDH19 [PMID 18469813, 18704935, 23747339, 26609140]; PCK1 [PMID 16030167, 16891052, 19092986, 21768169]; PDGFA [PMID 15866426, 16030167]; PDGFB [PMID 15866426, 16030167]; PDIA3 [PMID 7532385, 14534351, 16513158, 19306086]; PDK3 [PMID 16030167, 27156127]; PEBP1 [PMID 7956951, 20943792, 24802182]; PELP1 [PMID 16030167, 23665804, 29389661, 32088792].
TNF changes the state of PGAM4 [PMID 16030167, 27156127]; PGLYRP2 [PMID 7532385, 14506276, 16513158, 19306086, 23896426]; PGR [PMID 1544902, 4375319, 7414049, 8812239, 14579009, 14667981 and 13 more]; PHB2 [PMID 16030167, 18997820]; PIAS1 [PMID 15666801, 16030167]; PIK3C3 [PMID 7534305, 9374527, 10802230, 12723939, 19608869, 20525898 and 1 more]; PIK3R1 [PMID 7956951, 10430617, 20943792]; PIP [PMID 22345571, 23896426]; PKM [PMID 7956951, 20943792, 23086999]; PLAT [PMID 3119194, 11107162, 16030167]; PLEKHG3 [PMID 16030167, 27156127]; PLG [PMID 7532385, 16513158, 19306086, 23896426]; PNRC1 [PMID 16030167, 29389661, 32088792]; PNRC2 [PMID 16030167, 23665804]; POLB [PMID 16793930, 20622253]; POLR2A [PMID 16030167, 25725483, 27182052]; PON1 [PMID 7532385, 16513158, 19306086, 22345571, 23896426]; POU5F1 [PMID 16030167, 22132214, 27551335]; PPARA [PMID 16030167, 29134746]; PPARG [PMID 16030167, 16371367, 33049310]; PPARGC1A [PMID 7956951, 16030167, 20943792, 29389661, 32088792, 35445903]; PPARGC1B [PMID 16030167, 29389661]; PPBP [PMID 22345571, 23896426]; PPP1R12A; PPRC1 [PMID 16030167, 23665804, 29389661, 32088792].
TNF changes the state of PRAME [PMID 16030167, 23665804, 29389661, 32088792]; PRDX1 [PMID 7532385, 14534351, 16513158, 19306086]; PRKCE [PMID 16030167, 31614463]; PRL [PMID 3141044, 6197504, 9112368, 10652244, 12030773, 15811834 and 20 more]; PRLR [PMID 6197504, 7532385, 12915731, 16513158, 18704935, 19306086 and 2 more]; PRNP [PMID 9176145, 10802230, 10843709, 10973919, 10975995, 11264281 and 18 more]; PROCR; PROX1 [PMID 16030167, 29389661, 32088792]; PSMB5 [PMID 7956951, 20943792, 24802182]; PSME3 [PMID 16030167, 27156127]; PSPH [PMID 7532385, 14534351, 16513158, 19306086]; PTEN [PMID 15313215, 22433871]; PTGDR [PMID 1515551, 1993070, 9576062, 9579725, 12743569, 15489888 and 10 more]; PTGDR2 [PMID 1993070, 12743569, 16256979, 21355602, 30102254]; PTGDS [PMID 7956951, 20943792, 24802182]; PTGER1 [PMID 1515551, 1993070, 9576062, 12743569, 15489888, 16492401 and 9 more]; PTGER2 [PMID 1515551, 1993070, 9576062, 12743569, 15489888, 16492401 and 10 more]; PTGER3 [PMID 1515551, 1993070, 9576062, 12743569, 15489888, 16492401 and 10 more]; PTGS2 [PMID 1515551, 1993070, 9576062, 12164941, 12743569, 15489888 and 11 more]; PTHLH [PMID 9790998, 16030167]; PTK2 [PMID 1515551, 1993070, 7532385, 7534305, 7956951, 9176145 and 254 more]; PTX3; PUF60 [PMID 16030167, 27156127]; PZP [PMID 7532385, 16513158, 19306086, 22345571, 23896426]; RABEP1 [PMID 16030167, 27156127].
TNF changes the state of RB1 [PMID 16030167, 28880708]; RBBP7 [PMID 16030167, 27156127]; RBL2 [PMID 16030167, 29389661]; RCOR1 [PMID 16030167, 24771768]; RELA [PMID 7534305, 7956951, 9374527, 9378980, 9535218, 9973483 and 23 more]; REN [PMID 9256163]; RFFL [PMID 16030167, 27156127]; RIPK1 [PMID 10421793, 11839743, 12692549, 12887920, 15258597, 16282325 and 57 more]; RIPK3 [PMID 34942311]; ROCK1; RORA [PMID 16030167, 21359227]; RPS6; RPS6KA1; RPS6KA5; RPS6KB1 [PMID 33609687]; RYR1 [PMID 15381065, 15628869, 18704935, 23747339, 26609140]; S100A12 [PMID 7956951, 19833897, 20943792]; S100A13 [PMID 16766622, 18704935, 23747339, 26609140]; S100A2 [PMID 7532385, 16513158, 17050004, 17239974, 18704935, 19306086 and 2 more]; S100A7 [PMID 7532385, 16513158, 19306086, 22345571, 23896426]; S100A8 [PMID 7532385, 7956951, 16513158, 17050004, 18704935, 19306086 and 4 more]; S100A9 [PMID 7532385, 7956951, 16513158, 17050004, 18704935, 19306086 and 4 more]; SCAND1 [PMID 16030167, 32088792]; SDC1; SDC4.
TNF changes the state of SELE [PMID 7534305, 7956951, 9374527, 10802230, 12723939, 15304054 and 4 more]; SELENOP [PMID 7532385, 16513158, 19306086, 22345571, 23896426]; SELL; SEMG1 [PMID 7532385, 16030167, 16513158, 16582407, 19306086, 27156127]; SEMG2 [PMID 7532385, 16513158, 17253189, 19306086]; SERPINA1 [PMID 7532385, 16513158, 19306086, 22345571, 23896426]; SERPINA3 [PMID 7532385, 16513158, 19306086, 22345571, 23896426]; SERPINA4 [PMID 7532385, 16513158, 19306086, 22345571, 23896426]; SERPINA5 [PMID 7532385, 16513158, 17253189, 19306086, 22345571, 23896426]; SERPINA6 [PMID 7532385, 16513158, 19306086, 23896426]; SERPINB9 [PMID 14617632, 16030167]; SERPIND1 [PMID 7532385, 16513158, 19306086, 22345571, 23896426]; SERPINE1 [PMID 7956951, 11107162, 11121130, 11681624, 16320596, 19608869 and 5 more]; SERPINF1 [PMID 7956951, 20943792, 24802182]; SERPING1 [PMID 22345571, 23896426]; SF1 [PMID 16030167, 27156127]; SHBG [PMID 7532385, 7956951, 15081833, 15556074, 16030167, 16513158 and 7 more]; SHC1 [PMID 16024245, 16030167, 23094148]; SIN3A [PMID 16030167, 19620290]; SIRT1 [PMID 1515551, 1993070, 7534305, 7956951, 9374527, 9535218 and 23 more]; SIRT2 [PMID 16030167, 24771768]; SIVA1 [PMID 7532385, 16513158, 16683188, 19306086]; SLC15A1 [PMID 7532385, 16513158, 19306086, 21712612]; SLC18A2 [PMID 7912402, 14999072]; SLC25A1 [PMID 16030167, 27156127].
TNF changes the state of SLC2A5 [PMID 7956951, 12820898, 20943792]; SLC30A9 [PMID 16030167, 23665804, 29389661]; SLC39A7 [PMID 7532385, 16513158, 19306086, 22317921]; SLC40A1 [PMID 16793930, 20655381]; SLC5A1 [PMID 7532385, 16513158, 19306086, 20073493, 22345571]; SLC6A4 [PMID 16272152, 22345571]; SLCO1B1 [PMID 30876886, 31254566]; SMC4 [PMID 16030167, 27156127]; SMPDL3B [PMID 16030167, 27156127]; SMYD1 [PMID 16030167, 27156127]; SNRPF [PMID 16030167, 27156127]; SOCS3 [PMID 16030167, 16055089]; SOD1 [PMID 7532385, 7534305, 7956951, 9374527, 9535218, 10802230 and 23 more]; SOD2 [PMID 7956951, 17309078, 20943792, 24802182]; SORBS1 [PMID 16030167, 27156127]; SP1 [PMID 7532385, 7534305, 9374527, 10802230, 12723939, 15760895 and 12 more]; SPAG1 [PMID 16030167, 27156127]; SPATA13 [PMID 16030167, 17962382]; SPP1 [PMID 7534305, 9374527, 10802230, 12723939, 19608869, 20978231 and 1 more]; SPTB [PMID 16030167, 27156127]; SQSTM1 [PMID 24145604]; SRA1 [PMID 16030167, 34499926]; SRC [PMID 16030167, 22345571, 31468104]; SREBF1 [PMID 20621171, 30140005]; SREBF2 [PMID 7534305, 9374527, 10802230, 12723939, 18032389, 19608869 and 1 more].
TNF changes the state of SRI [PMID 7956951, 20943792, 33930463]; SRPRB [PMID 16030167, 27156127]; SRSF4; SRSF6; STAR [PMID 1515551, 1993070, 9576062, 12743569, 15489888, 16492401 and 9 more]; STAT1 [PMID 19549798]; STAT3 [PMID 19549798, 31822346]; STUB1 [PMID 16030167, 16037132]; SUGT1 [PMID 18704935, 23184943, 23747339, 26609140]; SULT1E1 [PMID 16030167, 23959441]; SUV39H1 [PMID 31676321]; TAGLN [PMID 7956951, 20943792, 24802182]; TAS1R1 [PMID 7956951, 20943792, 33992720]; TAS1R2 [PMID 7956951, 20943792, 33992720]; TAS1R3 [PMID 7956951, 20943792, 33992720]; TCF19 [PMID 7956951, 20943792, 29042441]; TF [PMID 2039817, 7532385, 8782865, 11193083, 15214510, 16513158 and 14 more]; TFF1 [PMID 8168101, 14617632, 16030167, 16972788, 17157789, 17872378 and 10 more]; TFF2 [PMID 16030167, 20696891]; TGFB1 [PMID 7956951, 11121130, 16030167, 16403803, 16891052, 17199790 and 6 more]; TGFB1I1 [PMID 16030167, 29389661]; THEM6 [PMID 16030167, 27156127]; THRAP3 [PMID 16030167, 27156127]; THRB [PMID 16030167, 33049310]; TIMP1 [PMID 7956951, 20943792, 24802182].
TNF changes the state of TJP1 [PMID 11054866, 18704935, 23747339, 26609140]; TK1 [PMID 12723939, 16492401, 16754782, 16968468, 17026986, 17157857 and 8 more]; TMEM121B [PMID 16030167, 17962382, 20404318]; TMEM205 [PMID 16030167, 27156127]; TNFAIP3 [PMID 7532385, 16513158, 19306086, 21035309]; TNFAIP6 [PMID 16768462, 18704935, 23747339, 26609140]; TNFRSF11B [PMID 7956951, 19924377, 20943792]; TNFRSF1A [PMID 7534305, 9374527, 10802230, 12723939, 15550384, 19608869 and 2 more]; TNFSF13B [PMID 7534305, 9374527, 10802230, 12723939, 19608869, 20978231 and 1 more]; TNNC1 [PMID 18212018, 18704935, 23747339, 26609140]; TOMM70 [PMID 16030167, 27156127]; TP53 [PMID 1515551, 1993070, 7532385, 7534305, 9176145, 9374527 and 58 more]; TP73 [PMID 7532385, 16513158, 17170001, 19306086]; TPI1 [PMID 7532385, 14534351, 16513158, 19306086]; TRAF1 [PMID 7532385, 16513158, 19306086, 21035309]; TRAF6 [PMID 7534305, 9374527, 10802230, 12723939, 16030167, 16354686 and 3 more]; TRERF1 [PMID 16030167, 29389661]; TRIM2 [PMID 16030167, 27156127]; TRIM24 [PMID 16030167, 32088792]; TRIP4 [PMID 16030167, 32088792]; TRRAP [PMID 16030167, 23665804, 32088792]; TSC22D3 [PMID 16030167, 23183181]; TSFM [PMID 16030167, 27156127]; TSKU [PMID 16030167, 22071320]; TTF1 [PMID 16030167, 19698761].
TNF changes the state of TTR [PMID 7532385, 16513158, 17630783, 19306086, 22345571, 23896426]; TUBB2A [PMID 16030167, 27156127]; TUFM [PMID 7532385, 14534351, 16513158, 19306086]; TXN [PMID 7956951, 8974401, 9564042, 9774977, 20943792, 24802182]; TXNRD1 [PMID 16030167, 23665804, 29389661, 32088792]; UBE2I [PMID 15666801, 16030167]; UBE3A [PMID 16030167, 23665804, 29389661]; UCHL3 [PMID 7956951, 20943792, 24802182]; UMOD [PMID 18704935, 23747339, 26609140, 35263610]; VCAM1 [PMID 7534305, 7956951, 9374527, 10802230, 12723939, 15304054 and 5 more]; VDAC1 [PMID 7534305, 9374527, 10802230, 12723939, 19608869, 20937774 and 2 more]; VDAC2 [PMID 7534305, 9374527, 10802230, 12723939, 19608869, 20978231 and 1 more]; VDR [PMID 16030167, 17088408]; VEGFA [PMID 1515551, 1993070, 7532385, 7534305, 7956951, 9374527 and 32 more]; VIM [PMID 7956951, 16030167, 20943792, 24802182, 27156127]; VTN [PMID 7532385, 16513158, 19306086, 22345571, 23896426]; VWF [PMID 34678311]; WIPI1 [PMID 16030167, 29389661, 32088792]; WNT5A [PMID 18704935, 23747339, 24658506, 26609140]; WT1 [PMID 1515551, 1993070, 9576062, 12743569, 15489888, 16492401 and 9 more]; WWC1 [PMID 16030167, 31614463]; XAF1 [PMID 22345571, 28507149]; XBP1 [PMID 7534305, 7956951, 9374527, 10802230, 12723939, 16030167 and 7 more]; XPA [PMID 7532385, 10783332, 15265038, 16513158, 17512921, 19306086 and 2 more]; XRCC5 [PMID 7956951, 20943792, 22926048].
TNF changes the state of XRCC6 [PMID 7956951, 20943792, 22926048]; YBX1; YY1 [PMID 7956951, 20943792, 35445903]; ZNHIT3 [PMID 16030167, 29389661, 32088792].
TNF controls consumption of 17alpha-hydroxyprogesterone [PMID 16030167]; ATP [PMID 8817062]; Lasiocarpine [PMID 36997055]; aflatoxin B1 [PMID 36997055]; androgen [PMID 16030167]; androst-4-ene-3,17-dione [PMID 16030167]; androst-5-ene-3,17-dione [PMID 16030167]; arachidonic acid [PMID 14642406]; chelidonine [PMID 9535218, 10802230, 20626112, 27793764]; diaziquone [PMID 7534305, 9374527, 10802230, 12723939, 19608869, 20978231]; diquat [PMID 7534305, 9374527, 10802230, 11121130, 12723939, 19608869 and 3 more]; estrone [PMID 16030167]; ethanol [PMID 9535218, 10802230, 10973919, 10975995, 11264281, 12372676 and 27 more]; paraquat [PMID 7534305, 9374527, 10802230, 11121130, 12723939, 19608869 and 3 more]; phospholipid [PMID 22433871]; prostaglandin D2 [PMID 1993070, 19092986]; prostaglandin E2; testosterone [PMID 16030167].
TNF controls expression of A4GALT; ABCA1 [PMID 30547786]; ABCB1; ABCG2 [PMID 29274627]; ACADSB [PMID 32613381]; ACAN; ACSL1 [PMID 30547786]; ACSL4 [PMID 30547786]; ADAM17; ADAM8 [PMID 18560533]; AGPAT2 [PMID 30547786]; AGPAT5 [PMID 30547786]; AGTR1 [PMID 18060435]; AHR [PMID 25316167, 30547786]; AICDA; AIMP1; ALB [PMID 20621171]; ANGPTL4 [PMID 30547786]; ANXA2 [PMID 30547786]; APOA1; AQP3 [PMID 31054246]; ARG1 [PMID 30547786]; ATF2 [PMID 19549798, 22705379]; ATG10 [PMID 33609687]; ATG14 [PMID 33609687].
TNF controls expression of ATG16L1 [PMID 33609687]; ATG2A [PMID 33609687]; ATG3 [PMID 33609687]; ATG4A [PMID 33609687]; ATG4C [PMID 33609687]; ATG5 [PMID 19549798, 31676321, 33609687]; ATG7 [PMID 31676321]; ATG9B [PMID 33609687]; ATP5PF; ATP6V1A; B4GALT5 [PMID 30547786]; BACE1; BAX; BCL10 [PMID 30096344]; BCL2; BCL2A1 [PMID 30096344]; BCL2L1; BCL2L2 [PMID 30096344]; BCL3 [PMID 30096344]; BECN1 [PMID 31676321]; BIN1; BIRC2 [PMID 30096344, 32035082]; BIRC3 [PMID 15899819, 30096344, 32035082, 35724838]; BIRC5 [PMID 16211219]; BMAL1 [PMID 22923002].
TNF controls expression of BMP2; BNIP3; C5; CASP1; CASP10 [PMID 30096344]; CASP3 [PMID 23627780]; CASP4 [PMID 30096344]; CASP5 [PMID 30096344]; CASP7 [PMID 30096344]; CASP8 [PMID 29496522, 30096344]; CASP8AP2 [PMID 30096344]; CAT [PMID 8317554, 30547786]; CCL1; CCL11; CCL17; CCL2 [PMID 11336536, 17880982, 21146893, 21878375, 23396138, 30096344 and 1 more]; CCL20; CCL22; CCL26; CCL27; CCL4; CCL5 [PMID 21146893, 21878375, 32613381]; CCL7; CCL8; CCN4.
TNF controls expression of CCND1; CCND2; CCNE1; CCR1; CCR3; CCR4; CCR5; CCR6; CCR7 [PMID 15304089, 18952292]; CD14 [PMID 19117987]; CD1A; CD209; CD36 [PMID 32613381]; CD38; CD40 [PMID 30096344]; CD80 [PMID 31958493]; CD83 [PMID 16099135]; CD86 [PMID 31958493, 37326882]; CDH1; CDK2; CDK4; CDKN1A [PMID 12589822, 15823547]; CEBPA [PMID 16380219]; CFLAR [PMID 16211219, 17673311, 30096344, 31445927]; CFTR [PMID 19549798].
TNF controls expression of CHEK2 [PMID 30096344]; CHUK; CIDEC [PMID 30547786]; CLDN1; CLDN3 [PMID 31054246]; CLDN7; CNR1; COL14A1; COL2A1; COL3A1; COL4A1; COL4A3; COMT; CPT1A [PMID 30547786, 32613381]; CRP; CSF1 [PMID 30096344]; CSF1R [PMID 8445950]; CSF2 [PMID 30096344]; CSF3 [PMID 30096344]; CUL2; CX3CL1; CXCL1 [PMID 35724838]; CXCL10; CXCL11; CXCL2 [PMID 16173061, 30547786].
TNF controls expression of CXCL3 [PMID 30547786]; CXCL5 [PMID 32613381]; CXCL6; CXCL8 [PMID 8006454, 11336536, 15866594, 15899819, 16173061, 18434080 and 8 more]; CXCL9; CXCR1; CXCR2; CXCR4; CYBA; CYP1A1 [PMID 25233930, 31776611]; CYP1B1 [PMID 23396138, 25233930]; CYP24A1 [PMID 30547786]; CYP26A1 [PMID 30547786]; CYP2E1 [PMID 36997055]; CYP4F11; DAPK1 [PMID 30096344]; DDIT4; DNM1L; DST [PMID 30547786]; DYNC1H1 [PMID 30547786]; DYNC1I1 [PMID 30547786]; EDN1 [PMID 18560533]; EGF; EGFR; ELK1 [PMID 19549798].
TNF controls expression of ELOVL6 [PMID 32613381]; ENO3 [PMID 30547786]; EP300; ERLIN1 [PMID 30547786]; F10; F2; F2R [PMID 30096344]; F3 [PMID 18060435]; FAS [PMID 30096344]; FASLG [PMID 16173061]; FGF2; FGF21 [PMID 30547786]; FGF7 [PMID 16173061]; FLOT1 [PMID 30547786]; FN1; FOS [PMID 30096344]; FOXA1 [PMID 30547786]; FOXO3 [PMID 22988968]; GABARAPL1 [PMID 33609687]; GABARAPL2 [PMID 33609687]; GADD45A [PMID 30096344]; GCLC [PMID 27818126, 35724838]; GCLM [PMID 35724838]; GDF1 [PMID 16173061]; GLUD1 [PMID 30547786].
TNF controls expression of GLUD2 [PMID 30547786]; GPR68 [PMID 28174749]; GPX4 [PMID 14642406]; GSPT1; GSTP1; H2AX [PMID 25748550]; HAMP [PMID 21685415]; HBEGF; HIF1A [PMID 30547786]; HILPDA [PMID 30547786]; HMOX1 [PMID 21971136, 27818126, 30096344, 35724838]; HNF4A; HSDL2 [PMID 30547786]; HTR2B [PMID 30096344]; ICAM1 [PMID 8817062, 9176145, 12538815, 17880982, 21878375, 30096344 and 2 more]; IER3 [PMID 19117987]; IFIT1; IFNGR1 [PMID 21878375]; IKBKB [PMID 22988968]; IKBKE [PMID 30096344]; IKBKG [PMID 30096344]; IL10 [PMID 30096344]; IL12A [PMID 22923002, 30096344]; IL12B [PMID 10614771, 28673093]; IL13 [PMID 16173061].
TNF controls expression of IL13RA2 [PMID 18560533]; IL17C; IL1A [PMID 21878375, 30096344, 30547786]; IL1B [PMID 19549798, 21878375, 30096344]; IL1R1 [PMID 30096344]; IL1RN; IL24 [PMID 18560533]; IL33; IL4 [PMID 18434080]; IL5; IL6 [PMID 11336536, 16173061, 18434080, 18704935, 19589100, 21146893 and 3 more]; IL7; IL7R [PMID 16173061]; IRAK2 [PMID 30096344]; IRF1; IRF7 [PMID 19117987]; ITGA1; ITGA3; ITGA4; ITGA5; ITGAL; ITGAM; ITGAV; ITGB2; ITGB3.
TNF controls expression of ITGB5; JAK1 [PMID 30547786]; JUN [PMID 19117987, 30096344]; JUND [PMID 22705379]; LAMB1 [PMID 30547786]; LDLR [PMID 30547786]; LTB [PMID 30096344]; MAP1LC3A [PMID 33609687]; MAP1LC3B [PMID 24145604, 33609687]; MAP1LC3B2 [PMID 33609687]; MAP1LC3C [PMID 33609687]; MAP3K14; MAP3K8 [PMID 30547786]; MAP4K4 [PMID 30547786]; MAPK1 [PMID 19549798]; MAPK3 [PMID 19549798]; MAPK8; MCL1 [PMID 30096344]; MFF; MFN2; MIF; MIR146A [PMID 37326882]; MIR27A [PMID 37326882]; MLKL [PMID 29496522]; MMP1.
TNF controls expression of MMP13; MMP2; MMP3; MMP7 [PMID 30096344]; MMP9 [PMID 30096344, 36142876]; MT1A [PMID 7532385]; MT1G [PMID 22722935]; MTTP [PMID 30547786]; MUC1 [PMID 18952292]; MYC; MYD88 [PMID 30096344]; MYLK; NEDD9 [PMID 23396138]; NFE2L2 [PMID 35724838]; NFKB1 [PMID 21146893, 21878375, 30096344, 31822346, 32613381]; NFKB2 [PMID 21878375, 30096344]; NFKBIA [PMID 15899819, 19549798, 21878375, 30096344, 32035082]; NOD2 [PMID 21878375]; NOS2 [PMID 19549798]; NOS3; NOX4; NQO1 [PMID 21971136, 27818126]; NR1H2; NR1H3; NR1H4 [PMID 30547786].
TNF controls expression of OCLN; OPRM1; PAPPA; PDCD1LG2; PDK4 [PMID 30547786]; PEBP1 [PMID 30547786]; PECAM1; PKLR [PMID 30547786]; PLA2G2A [PMID 21878375]; PLAT; PLAU; PLAUR; PLD1 [PMID 30547786]; PLIN2 [PMID 30547786]; PNPLA3 [PMID 30547786]; PPARA [PMID 30547786, 32613381]; PPARD [PMID 30547786, 32613381]; PPARG [PMID 27818126, 32613381]; PPARGC1A; PRKAA1 [PMID 30547786]; PRKACA [PMID 24145604]; PROCR; PSMC6; PTEN; PTGER4.
TNF controls expression of PTGES; PTGS2 [PMID 12743569, 16531283, 18560533, 19549798, 23396138]; PTX3; RAB18 [PMID 30547786]; RAC1; RB1CC1 [PMID 33609687]; RELA [PMID 19284764, 20446767, 30096344, 31822346, 32613381]; RELB [PMID 30096344]; RHEB [PMID 30547786]; RHOA; RHOB [PMID 30547786]; RIPK1 [PMID 29496522]; RIPK2 [PMID 29496522, 30096344]; RIPK3 [PMID 34523043]; RND1; RNF213; ROCK1; ROCK2 [PMID 30547786]; S100A9; SCD [PMID 30547786, 32613381]; SELE; SERPINB2 [PMID 18560533]; SERPINE1 [PMID 30547786]; SIRT1 [PMID 23257246, 24145604]; SLC11A2.
TNF controls expression of SLC2A1 [PMID 30547786]; SLC39A8; SNAP23 [PMID 30547786]; SNX4 [PMID 33609687]; SOCS1 [PMID 30547786]; SOCS2 [PMID 30547786]; SOCS3 [PMID 30547786]; SOD1 [PMID 8317554]; SOD2 [PMID 7476933, 8317554, 8817062, 9038369, 10769695, 21878375 and 1 more]; SPP1; SQSTM1 [PMID 24145604, 31676321]; SRXN1 [PMID 35724838]; STAT1 [PMID 30096344]; STAT3; STS; SUV39H1 [PMID 31676321]; TACR1; TANK [PMID 30096344]; TF; TGFB1 [PMID 18434080, 23396138]; TGFB2 [PMID 30547786]; TGFBR3; THBS1; TICAM1 [PMID 30096344]; TIMP1 [PMID 36142876].
TNF controls expression of TIMP2; TJP1; TLR3 [PMID 20446767, 30096344]; TLR4 [PMID 20446767]; TLR7 [PMID 30096344]; TLR9 [PMID 30096344]; TNFAIP2 [PMID 30547786]; TNFAIP3 [PMID 21146893, 30096344, 32035082, 35724838]; TNFRSF11B [PMID 30096344]; TNFRSF1A [PMID 16173061, 17673311, 30096344]; TNFRSF1B [PMID 16173061, 20446767]; TNFRSF21; TNFRSF9 [PMID 30096344]; TNFSF10 [PMID 30096344]; TNFSF15 [PMID 30096344]; TNFSF4 [PMID 30096344]; TNFSF8 [PMID 30096344]; TP53 [PMID 23968587]; TP63 [PMID 30096344]; TRADD [PMID 30096344]; TRAF1; TRAF2; TRAF3 [PMID 30096344]; TRAF6; TRPV1.
TNF controls expression of TSC2; TSLP; TUBB2A [PMID 30547786]; TYMP [PMID 14573775]; UCP1; UGCG [PMID 30547786]; ULK2 [PMID 33609687]; VAMP4 [PMID 30547786]; VCAM1 [PMID 17880982]; VCAN [PMID 30547786]; VEGFA; XIAP [PMID 17673311, 30096344, 32035082].
TNF controls production of 17beta-estradiol [PMID 16030167]; 6-oxoprostaglandin F1alpha [PMID 1993070, 19691487]; ATP [PMID 24898700]; Ca ++ [PMID 18704935, 26609140]; N-hexadecanoylsphingosine; Zinc deficiency [PMID 7532385, 16513158]; androst-4-ene-3,17-dione [PMID 16030167]; antioxidant [PMID 27793764]; ceramide [PMID 11107162]; estrone [PMID 16030167]; glutathione [PMID 9535218, 10802230, 20626112, 27793764]; glycosaminoglycan [PMID 23257246]; hydrogen peroxide [PMID 7534305, 9374527, 10802230, 12723939, 19608869, 20978231]; lipid [PMID 20621171]; malonaldehyde [PMID 17026986]; nitric oxide [PMID 12723939, 16492401, 16754782, 16968468, 17026986, 17157857 and 6 more]; nitrogen dioxide [PMID 29624745]; phosphatidic acid [PMID 11245595]; phosphatidylcholine(1+) [PMID 22433871]; progesterone [PMID 16891052, 19092986]; prostaglandin A2 [PMID 1993070]; prostaglandin D2 [PMID 1993070, 12743569]; prostaglandin E2 [PMID 1515551, 1993070, 9576062, 12743569, 15489888, 16492401 and 8 more]; prostaglandin F2alpha [PMID 1993070, 19092986]; reactive oxygen species [PMID 9176145, 10802230, 10843709, 10973919, 10975995, 11264281 and 17 more].
TNF controls production of sulfur dioxide [PMID 24056475]; superoxide [PMID 11121130, 19608869, 20978231, 21211511]; thromboxane B2 [PMID 27793764].
TNF has its expression controlled by ACSL4 [PMID 32593899]; ADM2 [PMID 34434487]; ADRB2 [PMID 11675405]; AGT; AHR [PMID 15792794]; AKT1; ALB; AMN [PMID 20514524]; ANXA1 [PMID 21777521]; APP; ATF2 [PMID 23288922, 30090515]; ATF3 [PMID 34364923]; C3; C5; CALCA [PMID 19878665]; CASR [PMID 19781536]; CAV1 [PMID 35349355]; CBR1 [PMID 25818598]; CCN1; CCND1; CD80 [PMID 12538815]; CD86 [PMID 12538815]; CLEC4E [PMID 26296894]; CNR2 [PMID 10821843]; CREB1 [PMID 23288922].
TNF has its expression controlled by CRP; CSF3 [PMID 35798096]; CTNNB1 [PMID 34434487]; CXCL10 [PMID 28924041]; CYP3A4 [PMID 22785256]; CYSLTR1; ERRFI1 [PMID 32583487]; ESR1; FOXO3; FOXP3 [PMID 18567616]; FSCN1 [PMID 22102721]; GPER1 [PMID 19153601]; GPR4 [PMID 32370492]; HDAC9 [PMID 36322813]; HIPK1 [PMID 36052886]; HLA-DRA [PMID 28771573]; HMGB1; HMOX1 [PMID 18799798, 20131233, 23406266]; HNRNPD [PMID 21135123]; HOXA-AS2 [PMID 32048402]; HOXB13 [PMID 31878059]; HRH2 [PMID 11752121]; ICAM1 [PMID 12538815]; IFNA2 [PMID 12560223]; IFNG [PMID 7679225, 12694877, 15135318, 15177305, 15222974, 15779068 and 15 more].
TNF has its expression controlled by IKBKB; IL10 [PMID 1744584, 1940369, 1940799, 7594602, 7902377, 8102388 and 16 more]; IL15; IL17A; IL18; IL1A [PMID 14742690]; IL1B [PMID 21878375, 23406266]; IL1RN [PMID 32316988]; IL32; IL33; IL4 [PMID 15869882]; INS [PMID 31596606]; IRF5 [PMID 28924041]; ITGB2 [PMID 12538815]; JUN [PMID 23288922]; KHSRP [PMID 25352548]; KLF5 [PMID 30639269]; KPNA4 [PMID 34427876]; LEP; LINC00943 [PMID 34427876]; LRIG1 [PMID 22241084]; LY96 [PMID 29111459]; MAPK14 [PMID 20143454, 23851002]; MAPKAPK2 [PMID 23851002]; MEG3 [PMID 35006638].
TNF has its expression controlled by MET; MFN2 [PMID 32593899]; MIR106B [PMID 32048402]; MIR122 [PMID 23791922]; MIR125A [PMID 33952798]; MIR142 [PMID 34427876]; MIR145 [PMID 30639269]; MIR152 [PMID 32583487]; MIR335 [PMID 36052886]; MIR337 [PMID 34697729]; MIR6515 [PMID 35798096]; MPO; MT2A [PMID 34623211]; MTNR1B [PMID 26283214]; NEAT1 [PMID 31228597, 34508910]; NEXN-AS1 [PMID 31878059]; NFE2L2 [PMID 22493042, 22736252, 23331247]; NFKBIA [PMID 10072544]; NQO1 [PMID 21034357]; NTN1; PIK3R1 [PMID 28836394]; PPARG [PMID 22124178, 32917723, 34699766]; PRDX4 [PMID 20446767]; PRKAA1 [PMID 28964808]; PTGS2.
TNF has its expression controlled by RELA [PMID 21347231, 22241084, 24436987, 24513509, 37769864]; RIPK3 [PMID 34474091]; S100B; SCGB1A1 [PMID 33012733]; SFTPA1 [PMID 11781168, 14617519]; SFTPA2 [PMID 11781168, 14617519]; SIRT1 [PMID 23199342, 37436358]; SIRT3 [PMID 27125970, 35302183]; SIRT6 [PMID 33952798]; SKP2 [PMID 34697729]; SNCA; SNHG14 [PMID 34529319]; SOS1-IT1 [PMID 35279586]; STAT3 [PMID 14764690, 28958159]; TARDBP [PMID 25202836]; TGFA [PMID 21756928]; TGFB1; THRA [PMID 32223187]; TLR3 [PMID 33161052]; TLR4 [PMID 24035785, 34673087, 36350155]; TLR9 [PMID 28363843]; TNFAIP6 [PMID 12401803, 24912639, 26313688]; ZFP36 [PMID 23288922]; ZNF644 [PMID 36052886].
TNF has its state changed by A2M [PMID 12127238, 27262837]; ABCB1 [PMID 15112361, 16321374, 17588137, 18958421, 19135038, 20600710 and 7 more]; ABCC1 [PMID 12018890, 12485947, 12504668, 15498506, 15561710, 15845416 and 8 more]; ABCC11 [PMID 16321374, 19727391, 20718756]; ABCC2 [PMID 8398164, 8886760, 9363475, 10919993, 13678430, 15613243 and 32 more]; ABCC4 [PMID 16321374, 16939481, 19727391, 21483698, 22162766]; ABCG2 [PMID 16321374, 17032904, 17079650, 18829547, 19232821, 19727391 and 6 more]; ACE [PMID 14738173, 15379866, 20388727, 21803157, 21913898, 25866079]; ADAM17 [PMID 8521496, 8679576, 9034190, 9435233, 15556967, 22479555 and 1 more]; ADIPOQ [PMID 15866426, 19081562, 32328699]; ADRB2 [PMID 15379866, 17369603, 20388727, 21803157, 21913898, 25866079]; AGL [PMID 11726202, 24700805, 26341651, 30031708, 30802477, 31838053 and 4 more]; AGT [PMID 13678430, 29084084]; AGTR1 [PMID 8886760, 10919993, 15613243, 15744755, 16705808, 17301066 and 26 more]; AHR [PMID 8738555, 11726202, 26341651, 30031708, 30802477, 31838053 and 4 more]; AKR1B1 [PMID 30682331]; AKR1C3 [PMID 7539275, 11726202, 15866426, 16263811, 19010312, 19926933 and 7 more]; AKR7A2 [PMID 7539275, 11726202, 17079650, 19926933, 21910479, 22001351 and 3 more]; ALAD [PMID 20600710, 25728017]; ALB [PMID 7539275, 11726202, 11961005, 15640375, 16612254, 19926933 and 4 more]; ALOX15 [PMID 23355332, 23872364]; ALOX5 [PMID 7539275, 10698703, 11726202, 12629151, 19118273, 19926933 and 3 more]; ALPP [PMID 1495895, 27239218]; AMPD2 [PMID 21538184, 25496463]; ANXA1 [PMID 15379866, 20388727, 21777521, 21803157, 21913898, 25866079].
TNF has its state changed by AOC3 [PMID 7539275, 11726202, 16081681, 19926933, 23691207, 26766292 and 1 more]; APP [PMID 7539275, 8886760, 10919993, 11726202, 12192006, 15613243 and 34 more]; AQP9 [PMID 15336539, 16968895, 19100828, 21078271, 23563754, 24140498 and 1 more]; AR [PMID 22107839, 27239218]; ARID5B [PMID 16321374, 19727391, 24712521]; AS3MT [PMID 22868225, 22955273, 24140498, 25194983, 25349987, 29859237]; ATF3 [PMID 29102675, 34364923]; ATOX1 [PMID 2107032, 32278528]; ATP7A [PMID 2107032, 7539275, 11350187, 11726202, 14985339, 15467011 and 12 more]; ATP7B [PMID 2107032, 16549536, 17079650, 19888908, 23355332, 24368744 and 2 more]; BACE1-AS [PMID 35481549]; BCHE [PMID 30080993, 36416909]; BDNF [PMID 13678430, 17172126]; BGN [PMID 17079650, 35234341]; BICD1 [PMID 8886760, 10919993, 15613243, 15744755, 16705808, 17301066 and 26 more]; BMI1 [PMID 17079650, 21445297]; BMP15 [PMID 15866426, 22366471, 32328699]; BMP2 [PMID 15866426, 23313114, 32328699]; CA1 [PMID 2107032, 8980878, 22171008, 23720494]; CAT [PMID 7491977, 7539275, 8886760, 9825118, 10899936, 10919993 and 52 more]; CAV1 [PMID 10187805, 13678430, 15793306, 18296501]; CD247 [PMID 19186073, 20089671, 24792400]; CD28 [PMID 13678430, 14607919, 19186073, 20089671, 24792400]; CD36 [PMID 21075133, 35380827]; CD3D [PMID 19186073, 20089671, 24792400].